L-lysine biosynthesis via DAP pathway in Geobacillus thermodenitrificans (strain NG80-2)

Class: Amino-acid biosynthesis

Sub-pathway: (S)-tetrahydrodipicolinate from L-aspartate
Step 4 of 4: 4-hydroxy-tetrahydrodipicolinate reductase, gene dapB (GTNG_2119), UniProt A4IQ67, EC 1.17.1.8
  (S)-2,3,4,5-tetrahydrodipicolinate + NAD(+) + H2O = (2S,4S)-4-hydroxy-2,3,4,5-tetrahydrodipicolinate + NADH + H(+) [RHEA:35323]
  (S)-2,3,4,5-tetrahydrodipicolinate + NADP(+) + H2O = (2S,4S)-4-hydroxy-2,3,4,5-tetrahydrodipicolinate + NADPH + H(+) [RHEA:35331]
  Location: Cytoplasm
  Evidence for the pathway: by sequence model

Sub-pathway: LL-2,6-diaminopimelate from (S)-tetrahydrodipicolinate (acetylase route)
Step 1 of 3: 2,3,4,5-tetrahydropyridine-2,6-dicarboxylate N-acetyltransferase, gene dapH (GTNG_0911), UniProt A4ILT5, EC 2.3.1.89
  (S)-2,3,4,5-tetrahydrodipicolinate + acetyl-CoA + H2O = L-2-acetamido-6-oxoheptanedioate + CoA [RHEA:13085]
  Evidence for the pathway: by sequence model
Step 3 of 3: N-acetyldiaminopimelate deacetylase, gene GTNG_0912, UniProt A4ILT6, EC 3.5.1.47
  N-acetyl-(2S,6S)-2,6-diaminopimelate + H2O = (2S,6S)-2,6-diaminopimelate + acetate [RHEA:20405]
  Function: Catalyzes the conversion of N-acetyl-diaminopimelate to diaminopimelate and acetate.
  Evidence for the pathway: by sequence model

Sub-pathway: DL-2,6-diaminopimelate from LL-2,6-diaminopimelate
Step 1 of 1: Diaminopimelate epimerase, gene dapF (GTNG_2907), UniProt A4ISE8, EC 5.1.1.7
  (2S,6S)-2,6-diaminopimelate = meso-2,6-diaminopimelate [RHEA:15393]
  Location: Cytoplasm
  Evidence for the pathway: by sequence model
